Caption: Proposed FA degradation pathway in Variovorax sp. F1. Schematic model of FA degradation by Variovorax sp. F1. ABG, N-(4-aminobenzoyl)-L-glutamic acid; CPG, carboxypeptidase G; DFA, deaminofolic acid; DPA, deaminopteroic acid; FA, folic acid; PA, pteroic acid; PABA, p-aminobenzoic acid; PDA, pterin deaminase
Paper: Carboxypeptidase G and pterin deaminase metabolic pathways degrade folic acid in Variovorax sp. F1. Yungmi You, et al. BMC Microbiol. 2022;22:225. PMC9513972, F2
Pathway figure: Carboxypeptidase G and pterin deaminase metabolic pathways degrade folic acid in Variovorax sp. F1
